Organism: Pseudomonas aeruginosa PAO1
Location: Periplasmic
General function: negative regulation of catalytic activity

## Gene Ontology
Component: periplasmic space
Process: negative regulation of catalytic activity

Protein: hypothetical protein (PA5481)